PLNet2: LocPL pathway reconstructions (first 100 paths)
Integrating protein localization with automated signaling pathway reconstruction. Ibrahim Youssef, et al. BMC Bioinformatics. 2019;20(Suppl 16):505. PMC6886211, F8

PLNet2: LocPL pathway reconstructions (first 100 paths). a IL2 pathway reconstructions before applying the dynamic program (left) compared to after applying the dynamic program (right). b Topologies of other pathway reconstructions; larger figures provided in Additional file : Figures S3, S4 and S5. Receptors are labeled as triangles, transcriptional regulators are rectangles, intermediary proteins are ellipses. Color denotes compartment localization; proteins may belong to multiple compartments (and will be lighter shades). Networks were generated using GraphSpace [], and are available at http://graphspace.org/graphs/?query=tags:LocPL

Text mining of the figure suggests these Homo sapiens genes: IL2, JAK1, LYN, SYK, JAK2, SHC1, RAF1, FYN, PTPN11, TYK2, FGR, EGFR, LEPR, IGF1R, HGS, EPOR, CDC27, CBL, FGFR2, ABL1, AR, KIT, APP, TRIP10, SRC, PTK2, FOXO3, NMI, STAT3, ATF2, NR3C1, JAK3, BTK, ITCH
